Deciphering lipid dysregulation in ALS: from mechanisms to translational medicine
Deciphering lipid dysregulation in ALS: from mechanisms to translational medicine. Ira Agrawal, et al. Transl Neurodegener. 2022;11:48. PMC9641964, F2

Representative structures of arachidonic acid-derived eicosanoid classes and associated inflammatory effects. Eicosanoids are derived from arachidonic acids, via either the 5-LOX-mediated pathway or COX-1/COX-2-mediated pathway. The 5-LOX-mediated pathway gives rise to eicosanoids such as leukotrienes and hydroxy-eicosatetraenoic acids, whereas the COX-1/COX-2-mediated pathway produces thromboxanes and prostaglandins. These eicosanoids are elevated in ALS disease states and exert pro-inflammatory effects. Endocannabinoids are synthesized reversibly from arachidonic acids. Arachidonoyl ethanolamide (AEA) and 2-arachidonoyl glycerol (2-AG) are endocannabinoids that are upregulated in ALS disease states. Binding and subsequent activation of AEA and 2-AG to CB1/CB2 receptors activates anti-inflammatory response

Text mining of the figure suggests these Homo sapiens genes: PTGS1, NCR3, IGFALS, SOD1, SEMA6A, CNR2, CNR1
